subtilosin A biosynthetic gene cluster from Bacillus subtilis subsp. spizizenii ATCC 6633 (MIBiG BGC0000602)

Organism: Bacillus subtilis subsp. spizizenii ATCC 6633 (NCBI taxon 703612)
Biosynthetic class: ribosomal, RiPP (RiPP type Thiopeptide)
Locus: AJ430547.1
Annotation: completeness unknown, quality questionable.

Compounds
- subtilosin A: C129H208N36O41S3, 3013.4460 Da; SMILES CC[C@H](C)[C@@H](C(=O)N[C@@H](C)C(=O)NCC(=O)N[C@@H](C)C(=O)NCC(=O)O)NC(=O)CNC(=O)[C@H](CC(=O)O)NC(=O)[C@@H]1CCCN1C(=O)[C@H]([C@@H](C)CC)NC(=O)[C@@H]2CCCN2C(=O)CNC(=O)[C@H](CC(=O)O)NC(=O)[C@H](C(C)C)NC(=O)[C@H](CC(C)C)NC(=O)[C@H](CS)NC(=O)[C@H](C)NC(=O)[C@H](C)NC(=O)CNC(=O)[C@H]([C@@H](C)CC)NC(=O)[C@H](CO)NC(=O)[C@H](CS)NC(=O)[C@H]([C@@H](C)O)NC(=O)[C@H](C)NC(=O)[C@H](CS)NC(=O)CNC(=O)[C@H](CCCCN)NC(=O)[C@H](CC(=O)N)NC(=O)CNC(=O)[C@H](CC3=CNC4=CC=CC=C43)NC(=O)[C@H](CC(C)C)NC(=O)CNC(=O)[C@H](CC(C)C)NC(=O)CN; bioactivity: antibacterial; database ids pubchem:16132390

Genes, in cluster order
- sbo (CAD23198.1; 43 aa, + strand): subtilosin A. predicted role: biosynthetic; domains Subtilosin_A
- ywiA (CAD23199.1; 448 aa, + strand): ywiA protein. predicted role: biosynthetic; domains subtilosin, Subtilosin_rSAM_RRE, PF05402, PF04055, TIGR04085, SPASM
- ywhR (CAD23200.1; 53 aa, + strand): ywhR protein
- ywhQ (CAD23201.1; 239 aa, + strand): ywhQ protein. predicted role: transport
- ywhP (CAD23202.1; 452 aa, + strand): ywhP protein
- ywhO (CAD23203.1; 386 aa, + strand): ywhO protein
- ywhN (CAD23204.1; 427 aa, + strand): ywhN protein. predicted role: biosynthetic, additional; domains Peptidase_M16
- ywhM (CAD23205.1; 233 aa, + strand): ywhM protein

References: PMID 15066831